Organism: Homo sapiens

Complexes listed under this subunit:
1. [this subunit] x4 [PDB; PDB:1u5d]

Subunit: SKAP1